Ingenuity Pathway Analysis of altered expression of proinflammatory genes in normal human melanocytes
Ultraviolet Radiation and the Slug Transcription Factor Induce Proinflammatory and Immunomodulatory Mediator Expression in Melanocytes. Stephanie H. Shirley, et al. J Skin Cancer. 2012;2012:410925. PMC3382223, Figure 2

Ingenuity Pathway Analysis of altered expression of proinflammatory genes in normal human melanocytes. Cells were harvested 24 hours following a dose of 300 J/m2 UVR. mRNA expression levels were determined using the PAHS-3803 Human Inflammatory Response and Autoimmunity Cytokine Array (SA Biosciences), and genes with expression altered more than two-fold in duplicate assays were included in the Ingenuity Pathway Analysis.

Possible Homo sapiens genes, matched automatically to the figure's text: TNFSF9, IL12A, IL20, NFKB1, CXCL2, CCL2, RIPK2
